ubiquinone-1 (cpd25985) in ModelSEED biochemistry

formula C14H18O4, charge 0, mass 250.0; SMILES C=C(C)C=Cc1c(C)c(O)c(OC)c(OC)c1O; InChIKey WIVRCOLKJRASOV-UHFFFAOYSA-N

Synonyms: UQ1

MetaCyc CPD0-1118

Consumed in:
- NADPH + H+ + ubiquinone-1 => NADP + ubiquinol(1) (rxn36842, EC 1.6.5.2)
- NADH + H+ + ubiquinone-1 => NAD + ubiquinol(1) (rxn36843, EC 1.6.5.2)